Relations of Homo sapiens PRDX5 in Comparative Toxicogenomics Database, through Pathway Commons
Gene-to-gene relations here were derived automatically, often by joining two papers through a shared chemical. They need not mean that one gene acts on the other.

PRDX5 has its expression controlled by PRDX4 [PMID 20446767].
PRDX5 has its state changed by AQP7 [PMID 11972053, 32406909]; AQP9 [PMID 11972053, 19341753, 32406909]; AS3MT [PMID 28537708, 32406909]; CTSL [PMID 23968587, 32406909]; GSTO1 [PMID 16930657, 32406909]; PNP [PMID 12928150, 19248796, 32406909]; SLCO1B1 [PMID 16479312, 32406909].
PRDX5 is affected by 2,2',4,4'-Tetrabromodiphenyl ether [PMID 31675489]; 2,4,6-tribromophenol [PMID 31675489]; 2,4-dibromophenyl 2,4,6-tribromophenyl ether [PMID 31675489]; 3,3',5,5'-tetrabromobisphenol A [PMID 31675489]; 5-aza-2'-deoxycytidine [PMID 20231622, 23300844]; Acetylglucosamine [PMID 18047607]; Arsenic [PMID 19818359]; Arsenic Trioxide [PMID 25258189]; all-trans-retinoic acid [PMID 33167477]; arsenite(3-) [PMID 32406909]; benzo[a]pyrene [PMID 27901495]; bisphenol A [PMID 25772901, 31675489, 33670352, 34186270, 34947998, 35999755 and 1 more]; caffeic acid [PMID 19442820]; carbamazepine [PMID 25979313]; cerium trichloride [PMID 28954213]; chloropicrin [PMID 26352163]; cisplatin [PMID 23300844]; cocaine [PMID 19393250]; curcumin [PMID 36924976]; cyclosporin A [PMID 25562108]; cyfluthrin [PMID 31330490]; decabromodiphenyl ether [PMID 31675489]; disodium selenite [PMID 18175754]; dorsomorphin [PMID 29753072]; doxorubicin [PMID 21463615, 29803840].
PRDX5 is affected by graphite [PMID 22157353]; hypochlorous acid [PMID 36924976]; ivermectin [PMID 32959892]; lipopolysaccharide [PMID 31059760]; okadaic acid [PMID 19397276]; paracetamol [PMID 25704631, 31059760, 34390818]; paraquat [PMID 22996356]; quercetin [PMID 21051700, 22996356]; streptozocin; temozolomide [PMID 31758290]; thapsigargin [PMID 19442820, 22378314]; titanium dioxide [PMID 30910687]; tunicamycin [PMID 22378314]; valproic acid [PMID 25979313]; vorinostat [PMID 20543569].
PRDX5 is in a complex with G3BP1.